Organism: Homo sapiens

Steps, following the curated links (steps without a link are placed after those that make their inputs):

1. SPI1 (PU.1) gene transcription is stimulated by RUNX1:CBFB:KMT2A
Equation: SPI1 gene:Nucleosome => SPI1
Location: nucleoplasm
Activators (+): RUNX1:CBFB:KMT2A:SPI1 gene:H3K4me3-Nucleosome (active unit: RUNX1:CBFB:KMT2A)
The SPI1 (PU.1) transcription factor represses self renewal and proliferation of HSCs (Fukuchi et al. 2008) and is needed for commitment of HSCs to specific hematopoietic lineages (Imperato et al. 2015), for example differentiation of lymphoid cells. SPI1 gene transcription is directly stimulated by the RUNX1:CBFB transcription factor complex, in the presence of the activating histone methyltransferase KMT2A (MLL) (Huang et al. 2011).
Where:
  SPI1 gene:Nucleosome = complex of Nucleosome (Deacetylated), SPI1 Gene
  Nucleosome (Deacetylated) = complex of 2 HIST1H4 (H4C1), 2 Histone H2B, 2 Histone H2A, 2 Histone H3
  Histone H2B = any of HIST1H2BK, HIST3H2BB, HIST1H2BA (H2BC1), HIST1H2BC (H2BC4), HIST1H2BD (H2BC5), HIST1H2BL, HIST1H2BN, HIST1H2BM, HIST1H2BB (H2BC3), HIST1H2BH (H2BC9), HIST1H2BO, HIST2H2BE, HIST1H2BJ, H2BFS (H2BC12L)
  Histone H2A = any of Histone H2A-Bbd (H2AB1), HIST1H2AB (H2AC4), HIST1H2AJ, HIST1H2AD (H2AC7), HIST1H2AC (H2AC6), HIST2H2AA3, HIST2H2AC, H2AFJ (H2AJ), H2AFV (H2AZ2), H2AFX (H2AX)
  Histone H3 = any of HIST1H3A (H3C1), HIST2H3A (H3C15), H3F3A (H3-3A)
  RUNX1:CBFB:KMT2A:SPI1 gene:H3K4me3-Nucleosome = complex of SPI1 gene:H4K3me3-Nucleosome, RUNX1:CBFB:KMT2A
  SPI1 gene:H4K3me3-Nucleosome = complex of Nucleosome with H3K4me3, SPI1 Gene
  Nucleosome with H3K4me3 = complex of 2 HIST1H4 (H4C1), 2 Histone H2B, 2 Histone H2A, 2 Histone H3 (H3K4me3)
  Histone H3 (H3K4me3) = any of Me3K5-H3F3A (H3-3A), Me3K5-HIST1H3A (H3C1), Me3K5-HIST2H3A (H3C15)
  Me3K5-H3F3A (H3-3A): with N6,N6,N6-trimethyl-L-lysine at 5
  Me3K5-HIST1H3A (H3C1): with N6,N6,N6-trimethyl-L-lysine at 5
  Me3K5-HIST2H3A (H3C15): with N6,N6,N6-trimethyl-L-lysine at 5
  RUNX1:CBFB:KMT2A = complex of RUNX1:CBFB, KMT2A
  RUNX1:CBFB = complex of RUNX1, CBFB
Evidence (PubMed): 22012064, 25749719, 18787208
Follows, from another pathway: KMT2A trimethylates nucleosomes at the SPI1 gene locus producing H3K4Me3 mark
Leads to: step 17, step 13, step 12, step 2

2. RUNX1, SPI1 (PU.1), GATA2, TAL1 (SCL), FLI1, and MYB bind the CEBPA promoter
Equation: RUNX1 + MYB + GATA2 + SPI1 + FLI1 + TAL1 + CEBPA gene => CEBPA gene:RUNX1:SPI1:GATA2:TAL1:FLI1:MYB
Location: nucleoplasm
The evolutionarily conserved upstream enhancer of the CEBPA gene binds RUNX1, SPI1 (PU.1), GATA2, TAL1 (SCL), FLI1, and MYB in hemopoietic progenitor cells and myeloid progenitor cells (inferred from mouse). Unlike the promoter of the mouse Cebpa gene, the human CEBPA promoter does not bind CEBPA and autoregulation of CEBPA occurs indirectly through CEBPA-stimulated binding of USF to the promoter of the CEBPA gene (Timchenko et al. 1995). As inferred from mouse homologs, RUNX1, GATA2, SCL, SPI1, and FLI1 bind concomitantly.
Where:
  CEBPA gene:RUNX1:SPI1:GATA2:TAL1:FLI1:MYB = complex of RUNX1, MYB, GATA2, FLI1, SPI1, TAL1, CEBPA gene
Evidence (PubMed): 7862113
Leads to: step 3

3. CEBPA gene transcription is enhanced by RUNX1, SPI1 (PU.1), GATA2, TAL1 (SCL), FLI1, MYB, LEF1, and CEBPA
Equation: CEBPA gene [nucleoplasm] => CEBPA mRNA [cytosol]
Activators (+): CEBPA gene:RUNX1:SPI1:GATA2:TAL1:FLI1:MYB [nucleoplasm] | CEBPA [nucleoplasm] | CEBPA gene: LEF1 [nucleoplasm]
RUNX1, SPI1 (PU.1), GATA2, TAL1 (SCL), MYB, and CEBPA itself all contribute to the level of transcription of CEBPA in hemopoietic progenitor cells and myeloid progenitor cells (inferred from mouse homologs). High levels of CEBPA appear to favor CEBPA:CEBPA homodimers and lead to granulopoiesis; low levels of CEBPA appear to favor CEBPA:AP-1 heterodimers and lead to monopoiesis. LEF1 also directly activates transcription of CEBPA (Skokowa et al. 2006, Skokowa et al. 2012), but appears to act at the transition of granulocyte-macrophage precursors to promyelocytes, a later stage of granulopoiesis.
The relative levels of SPI1 (PU.1) and CEBPA (SPI1 to CEBPA mRNA expression ratio) in granulocytic–macrophage progenitors have been suggested to regulate monocyte versus neutrophil cell-fate choice (Dahl et al. 2003).
Where:
  CEBPA gene: LEF1 = complex of LEF1, CEBPA gene
Evidence (PubMed): 12958595, 17063141, 23001182
Leads to: step 16, step 4

4. CEBPA mRNA is translated to yield CEBPA protein
Equation: CEBPA mRNA [cytosol] => CEBPA [nucleoplasm]
In the cytosol, 80S ribosomes translate the CEBPA mRNA to yield CEBPA protein (Pabst et al. 2001, Timchenko et al. 2002, Haefliger et al. 2011). Depending on which initiation codon is used, the CEBPA mRNA can be translated to yield a 35.9 kDa protein (p42) or a 25.5 kDa protein (p30). CEBPA protein is then imported into the nucleus. The p30 isoform is not antimitotic (inferred from mouse homologs).
Evidence (PubMed): 11242107, 12242300, 21471526
Leads to: step 24, step 13, step 12, step 15, step 10, step 14, step 11, step 7, step 5, step 9

5. CEBPA binds the promoter of the CEBPE gene
Equation: CEBPE gene + 2 CEBPA => CEBPE gene:CEBPA dimer
Location: nucleoplasm
CEBPA homodimers bind the promoter of the CEBPE gene (Loke et al. 2018 and inferred from mouse homologs). It is unclear if CEBPA homodimerizes before or during binding to DNA.
Where:
  CEBPE gene:CEBPA dimer = complex of CEBPE gene, CEBPA dimer
  CEBPA dimer = complex of 2 CEBPA
Evidence (PubMed): 29431622
Leads to: step 6

6. CEBPE gene expression is enhanced by CEBPA, SPI1 (PU.1), and retinoic acid
Equation: CEBPE gene => CEBPE
Location: nucleoplasm
Activators (+): CEBPE gene:CEBPA dimer | CEBPE gene:EP300:SPI1:PML | CEBPE gene:RXRA:RARA:atRA
CEBPE is expressed exclusively in myeloid progenitor cells and is required for terminal differentiation of granulocyte precursors. Transcription of CEBPE is activated by at least 3 mechanisms:
1) CEBPA dimers bound to the promoter of CEBPE (Yamanaka et al. 1997, Matusushita et al. 2008, Loke et al. 2018, and inferred from mouse homologs),
2) SPI1 (PU.1), PML. and EP300 bound to the promoter of CEBPE (Yoshida et al. 2007), and
3) retinoic acid activation of the RARA:RXR retinoic acid receptor bound to the CEBPE promoter (Park et al. 1999, Verbeek et al. 1999, Cai et al. 2010, Iriyama et al. 2014). Activation of CEBPE by retinoic acid is believed to ameliorate some cases of leukemia (Park et al. 1999).
Where:
  CEBPE gene:EP300:SPI1:PML = complex of CEBPE gene, SPI1, EP300, PML isoform 4
  CEBPE gene:RXRA:RARA:atRA = complex of atRA:RARA:RXRA, CEBPE gene
  atRA:RARA:RXRA = complex of RARA:atRA, RXRA
  RARA:atRA = complex of RARA, atRA
  atRA = all-trans-retinoic acid
Evidence (PubMed): 20661648, 9177240, 24379003, 10233885, 29431622, 17562868, 18776924, 10330422

7. CEBPA binds the promoter of the KLF5 gene
Equation: 2 CEBPA + KLF5 gene => KLF5 gene:CEBPA dimer
Location: nucleoplasm
CEBPA binds sites located 385 bp and 1576 bp upstream of the transcription start site in the promoter of the KLF5 gene (Federzoni et al. 2014).
Where:
  KLF5 gene:CEBPA dimer = complex of CEBPA dimer, KLF5 gene
Evidence (PubMed): 24584857
Leads to: step 8

8. KLF5 gene expression is enhanced by CEBPA
Equation: KLF5 gene => KLF5
Location: nucleoplasm
Activators (+): KLF5 gene:CEBPA dimer
CEBPA binds two sites in the promoter of the KLF5 gene and activates transcription (Federzoni et al. 2014, and inferred from mouse homologs). An indirect mechanism of activation may exist, as mutation of the CEBPA binding sites does not impair activation of KLF5 by CEBPA (Federzoni et al. 2014). In mouse 32D cells, KLF5 is required for granulocyte differentiation and in some cases of human acute myelogenous leukemia (AML), KLF5 is silenced by hypermethylation (Diakiw et al. 2012).
Evidence (PubMed): 24584857, 21993314

9. IL6R gene expression is enhanced by CEBPA
Equation: IL6R gene [nucleoplasm] => IL6R [plasma membrane]
Activators (+): CEBPA [nucleoplasm]
CEBPA activates transcription of the IL6R gene, which encodes the receptor for IL6 (interleukin-6, IL-6) (inferred from mouse homologs). Based on inferences from gene knockouts in mice, CEBPA activates both IL6R and CSF3R and is required for granulopoiesis. In mice, the defect in granulopoiesis caused by loss of Cebpa can be rescued by addition of soluble Il6ra plus Il6 or by addition of Csf3r.

10. CEBPA binds CDK2
Equation: Cdk2 + CEBPA => CEBPA:CDK2
Location: nucleoplasm
CEBPA binds CDK2 and disrupts CDK2:cyclin complexes thereby inhibiting kinase activity of CDK2, which may contribute to the inhibition of cellular proliferation observed in response to CEBPA (Wang et al. 2001). CEBPA interacts with the T loop region of CDK2. In mouse liver cells, 35%-50% of Cdk2 is associated with Cebpa (Wang et al. 2001).
Where:
  CEBPA:CDK2 = complex of Cdk2, CEBPA
Evidence (PubMed): 11369759, 11684017

11. CEBPA binds CDK4
Equation: CEBPA + Cdk4 => CEBPA:CDK4
Location: nucleoplasm
CEBPA binds CDK4, inhibits the kinase activity of CDK4, and enhances the proteasomal degradation of CDK4 (Wang et al. 2001, Wang et al. 2002). These mechanisms may contribute to the inhibition of cell proliferation observed in response to CEBPA. CEBPA interacts with the T loop region of CDK4. In mouse liver cells, 5%-10% of Cdk4 is associated with Cebpa (Wang et al. 2001).
Where:
  CEBPA:CDK4 = complex of CEBPA, Cdk4
Evidence (PubMed): 11867521, 11684017

12. CSF3R gene expression is enhanced by SPI1 (PU.1), CEBPA, and DEK
Equation: CSF3R gene [nucleoplasm] => CSF3R [plasma membrane]
Activators (+): CSF3R gene:SPI1:CEPBA dimer:DEK [nucleoplasm]
SPI1 (PU.1) and CEBPA bind the promoter of the CSF3R (G-CSFR) gene and synergistically activate transcription of CSF3R (Smith et al. 1996, Tavor et al. 2003). Absence of CEBPA binding reduces transcription by about 60% and absence of SPI1 binding reduces transcription by about 75% (Smith et al. 1996). DEK interacts with CEBPA at the CSF3R promoter and enhances transcription (Koleva et al. 2012). DEK is required for CSF3 (G-CSF) mediated granulocyte differentiation (Koleva et al. 2012).
Where:
  CSF3R gene:SPI1:CEPBA dimer:DEK = complex of CSF3R gene, SPI1, CEBPA dimer, DEK
Evidence (PubMed): 14517214, 8695841, 22474248

13. SPI1 (PU.1), CEBPA and DEK bind the promoter of the CSF3R (G-CSFR) gene
Equation: 2 CEBPA + CSF3R gene + SPI1 + DEK => CSF3R gene:SPI1:CEPBA dimer:DEK
Location: nucleoplasm
The promoter of the CSF3R gene contains 2 binding sites for SPI1 (PU.1) in the 5' untranslated region (Smith et al. 1996). The 3' site binds SPI1 less strongly (Smith et al. 1996). SPI1 and CEBPA appear to act synergistically in activating transcription of CSFR3. Chromatin immunoprecipitation indicates CEBPA and DEK1 together bind the CSF3R promoter and depletion of DEK1 reduces activation of transcription by CEBPA (Koleva et al. 2012).
Evidence (PubMed): 8695841, 22474248

14. CEBPA binds CDKN1A (p21)
Equation: CEBPA + CDKN1A => CEBPA:CDKN1A
Location: nucleoplasm
CEBPA interacts with CDKN1A (p21), resulting in a cooperative inhibition of CDK2 and cellular proliferation (Harris et al. 2001). CEBPA also increases the cellular abundance of CDKN1A by stabilizing the CDKN1A protein and activating transcription of the CDKN1A gene (Timchenko et al. 1996, Quintana-Bustamante et al. 2012).
Where:
  CEBPA:CDKN1A = complex of CEBPA, CDKN1A
Evidence (PubMed): 8846917, 11369759, 22371011

15. CEBPA binds the promoter of the GFI1 gene
Equation: 2 CEBPA + GFI1 gene => GFI1 gene:CEBPA dimer
Location: nucleoplasm
CEBPA binds an upstream element in the promoter of the gene encoding the transcriptional repressor GFI1 (inferred from mouse homologs).
Where:
  GFI1 gene:CEBPA dimer = complex of CEBPA dimer, GFI1 gene

16. GFI1 gene expression is enhanced by CEBPA
Equation: GFI1 gene => GFI1
Location: nucleoplasm
Activators (+): GFI1 gene:CEBPA dimer
CEBPA bound to the promoter of the GFI1 gene activates transcription of GFI1 approximately 3-fold (inferred from mouse homologs). Activation of the transcription repressor GFI1 by CEBPA is required for the inhibition of cellular proliferation caused by CEBPA (inferred from mouse homologs).

17. SPI1 (PU.1), PML isoform 4, and EP300 bind the promoter of the CEBPE gene
Equation: CEBPE gene + SPI1 + EP300 + PML isoform 4 => CEBPE gene:EP300:SPI1:PML
Location: nucleoplasm
SPI1 (PU.1) binds the promoter of the CEBPE gene. PML (isoform 4) interacts with SPI1 and recruits the coactivator EP300 (p300) to SPI1 (Yoshida et al. 2007). The PML-RARA leukemogenic fusion protein dissociates the SPI1:PML:EP300 complex and inhibits transcription of CEBPE, thereby interfering with granulocyte differentiation (Yoshida et al. 2007).
Evidence (PubMed): 17562868

18. Phospho-STAT3 binds the promoter of the CEBPB gene
Equation: CEBPB gene + 2x(p-Y705-STAT3) => CEBPB gene:p-Y705-STAT3 dimer
Location: nucleoplasm
STAT3 that is phosphorylated in response to CSF3 (G-CSF) binds an IL-6 RE II site in the promoter of the CEBPB gene (inferred from mouse homologs). Transcription of CEBPB is activated during "emergency granulopoiesis" by cytokines produced in response to bacterial infection.
Where:
  2x(p-Y705-STAT3) = complex of 2 p-Y705-STAT3(1-770)
  p-Y705-STAT3(1-770): with O4'-phospho-L-tyrosine at 705
  CEBPB gene:p-Y705-STAT3 dimer = complex of CEBPB gene, 2x(p-Y705-STAT3)
Follows, from another pathway: CSF3 dimer:CSFR binds CSFR
Leads to: step 20

19. Phospho-CREB1 binds the promoter of the CEBPB gene
Equation: CEBPB gene + phospho-CREB dimer => CEBPB gene:p-S133-CREB1 dimer
Location: nucleoplasm
CREB1 that is phosphorylated in response to CSF2 (GM-CSF) binds cyclic AMP responsive elements (CREs) in the promoter of the CEBPB gene (inferred from mouse homologs). Transcription of CEBPB is activated during "emergency granulopoiesis" by cytokines produced in response to bacterial infection.
Where:
  phospho-CREB dimer = complex of 2 p-S133-CREB1
  p-S133-CREB1: with O-phospho-L-serine at 133
  CEBPB gene:p-S133-CREB1 dimer = complex of CEBPB gene, phospho-CREB dimer
Follows, from another pathway: Dimerization of p-S133-CREB1
Leads to: step 20

20. CEBPB gene transcription is enhanced by phospho-CREB1 and phospho-STAT3
Equation: CEBPB gene [nucleoplasm] => CEBPB mRNA [cytosol]
Activators (+): CEBPB gene:p-S133-CREB1 dimer [nucleoplasm] | CEBPB gene:p-Y705-STAT3 dimer [nucleoplasm]
During emergency granulopoiesis triggered by bacterial infection, transcription of CEBPB is activated by the cytokines CSF2 (GM-CSF) and CSF3 (G-CSF): CSF2 acts via CSF2R and causes phosphorylation of CREB1, which then binds the promoter of the CEBPB gene (inferred from mouse homologs) while CSF3 acts via CSF3R and causes phosphorylation of STAT3, which also binds the promoter of the CEBPB gene (inferred from mouse homologs). Both phospho-CREB1 and phospho-STAT3 activate transcription of CEBPB (inferred from mouse homologs).
Leads to: step 21

21. CEBPB mRNA is translated to yield CEBPB protein
Equation: CEBPB mRNA [cytosol] => CEBPB [nucleoplasm]
Cytosolic ribosomes translate the CEBPB mRNA to yield CEBPB protein (Zhang et al. 2015, and inferred from mouse homologs), which is then imported into the nucleus. Translation initiation at 3 different methionine codons produces 3 different isoforms: CEBPB-FL, CEBPB-LAP, and CEBPB-LIP (inferred from mouse homologs).
Evidence (PubMed): 25784653
Leads to: step 22

22. CEBPB and phospho-STAT3 bind the promoter of the MYC gene
Equation: 2 CEBPB + MYC gene + 2x(p-Y705-STAT3) => MYC gene:phospho-STAT3:CEBPB
Location: nucleoplasm
Activated (phosphorylated) STAT3 activates transcription of CEBPB and both phospho-STAT3 and CEBPB bind the promoter of the MYC gene (inferred from mouse homologs). The expression of MYC enhances proliferation of myeloid progenitors during emergency granulopoiesis in response to bacterial infection.
Where:
  MYC gene:phospho-STAT3:CEBPB = complex of MYC gene, 2x(p-Y705-STAT3), CEBPB dimer
  CEBPB dimer = complex of 2 CEBPB
Leads to: step 25

23. E2F1 binds the promoter of the MYC gene
Equation: E2F1:(TFDP1,TFDP2) + MYC gene => MYC gene:E2F1:(TFDP1,TFDP2)
Location: nucleoplasm
The transcription factor E2F1 in a complex with TFDP1 or TFDP2 binds two elements in the P2 promoter of the MYC gene and activates transcription (Hiebert et al. 1989, Thalmeier et al. 1989, Weinmann et al. 2001). An intact E2F1 binding site is required for activation of MYC by adenoviral E1a proteins (Hiebert et al. 1989, Thalmeier et al. 1989).
Where:
  E2F1:(TFDP1,TFDP2) = complex of (TFDP1,TFDP2), E2F1
  (TFDP1,TFDP2) = any of TFDP1, TFDP2
  MYC gene:E2F1:(TFDP1,TFDP2) = complex of E2F1:(TFDP1,TFDP2), MYC gene
Evidence (PubMed): 2721961, 2524830, 11564866
Leads to: step 24, step 25

24. CEBPA binds MYC gene:E2F1
Equation: MYC gene:E2F1:(TFDP1,TFDP2) + CEBPA => MYC gene:CEBPA:E2F1:(TFDP1,TFDP2)
Location: nucleoplasm
CEBPA interacts with E2F1 (Keeshan et al. 2003) bound to the promoter of the MYC gene (Johansen et al. 2001, D'Alo' et al.2003, also inferred from mouse homologs). CEBPA inhibits the transcriptional activation activity of E2F1 and inhibits transcription of MYC. By inhibiting MYC, CEBPA inhibits cell proliferation and promotes differentiation (Johansen et al. 2001, D'Alo' et al. 2003). The N terminus of the p42 isoform of CEBPA is required for interaction with E2F factors (inferred from mouse homologs) and therefore the p30 isoform, which lacks the N terminus, has a reduced ability to inhibit proliferation.
Where:
  MYC gene:CEBPA:E2F1:(TFDP1,TFDP2) = complex of E2F1:(TFDP1,TFDP2), CEBPA, MYC gene
Evidence (PubMed): 12702500, 11340171, 12869508
Leads to: step 25

25. MYC gene expression is enhanced by E2F1, STAT3, and CEBPB and repressed by CEBPA
Equation: MYC gene => MYC
Location: nucleoplasm
Activators (+): MYC gene:E2F1:(TFDP1,TFDP2) | MYC gene:phospho-STAT3:CEBPB
Negative regulators: MYC gene:CEBPA:E2F1:(TFDP1,TFDP2)
E2F1, phospho-STAT3, and CEBPB bind the promoter of the MYC gene and enhance transcription while CEBPA interacts with E2F1 at the MYC promoter and inhibits transcription (D'Alo' et al. 2003, Tavor et al. 2003, Hirai et al. 2006, and inferred from mouse homologs). CEBPB reduces the residency of CEBPA at the MYC promoter (inferred from mouse homologs). CEBPB appears to inhibit expression of MYC less than CEBPA does (Hirai et al. 2006), thus the ratio of CEBPB and CEBPA is believed to determine the proliferation (promoted by CEBPB) and differentiation (promoted by CEBPA) of neutrophil progenitors.
Evidence (PubMed): 14517214, 16751774, 12869508

26. All-trans retinoic acid binds RARA:RXRA at the promoter of the CEBPE gene
Equation: atRA + CEBPE gene:RARA:RXRA => CEBPE gene:RXRA:RARA:atRA
Location: nucleoplasm
The RARA:RXR heterodimeric retinoic acid receptor binds a retinoic acid receptor element (RARE) in the promoter of the CEBPE gene (Park et al. 1999). Retinoic acid binds RARA:RXR at the CEBPE gene and activates transcription of CEBPE (Park et al. 1999).
Where:
  CEBPE gene:RARA:RXRA = complex of CEBPE gene, RARA:RXRA
  RARA:RXRA = complex of RARA, RXRA
Evidence (PubMed): 10330422

27. LEF1 binds the promoter of the CEBPA gene
Equation: LEF1 + CEBPA gene => CEBPA gene: LEF1
Location: nucleoplasm
LEF1 binds the CEBPA promoter between 559 bp and 538 bp upstream of the transcription start and directly regulates transcription of CEBPA (Skokowa et al. 2006). LEF1 is most highly expressed in promyelocytes and a reduction of LEF1 expression is associated with neutropenia.
Elevated STAT5A protein binds LEF1, inducing LEF1 degradation and inhibiting LEF1 auto-regulation and activation of LEF1 target genes, MYC, CCND1 (cyclin D1), (BIRC5) Survivin and CEBPA (Gupta et al. 2014 ).
RUNX1 and LEF1 regulate ELANE (ELA2) mRNA expression in myeloid cells by binding to its promoter (Li et al. 2003).
Evidence (PubMed): 24394665, 14594802, 17063141

Participating genes (58): CBFB, CDK2, CDK4, CDKN1A, CEBPA, CEBPB, CEBPE, CREB1, CSF3R, DEK, E2F1, EP300, FLI1, GATA2, GFI1, H2AB1, H2AC14, H2AC18, H2AC20, H2AC4, H2AC6, H2AC7, H2AJ, H2AX, H2AZ2, H2BC1, H2BC11, H2BC12, H2BC12L, H2BC13, H2BC14, H2BC15, H2BC17, H2BC21, H2BC26, H2BC3, H2BC4, H2BC5, H2BC9, H3-3A, H3C1, H3C15, H4C1, IL6R, KLF5, KMT2A, LEF1, MYB, MYC, PML, RARA, RUNX1, RXRA, SPI1, STAT3, TAL1, TFDP1, TFDP2

Name of the pathway: Transcriptional regulation of granulopoiesis
Reactome R-HSA-9616222; GO: granulocyte differentiation (GO:0030851)

Part of: Developmental Biology

Neutrophilic granulocytes (hereafter called granulocytes) are distinguished by multilobulated nuclei and presence of cytoplasmic granules containing antipathogenic proteins (reviewed in Cowland and Borregaard 2016, Yin and Heit 2018). Granulocytes comprise eosinophils, basophils, mast cells, and neutrophils, all of which are ultimately derived from hemopoietic stem cells (HSCs), a self-renewing population of stem cells located in the bone marrow. A portion of HSCs exit self-renewing proliferation and differentiate to form multipotent progenitors (MPPs). MPPs then differentiate to form common myeloid progenitors (CMPs) as well as the erythrocyte lineage. CMPs further differentiate into granulocyte-monocyte progenitors (GMPs) which can then differentiate into monocytes or any of the types of granulocytes (reviewed in Fiedler and Brunner 2012). granulocytes are the most abundant leukocytes in peripheral blood.
For early granulopoiesis the CEBPA, SPI1 (PU.1), RAR, CBF, and MYB transcription factors are essential. CEBPE, SPI1, SP1, CDP, and HOXA10 transcription factors initiate terminal neutrophil differentiation.
Initially, RUNX1 activates SPI1 (PU.1), which is believed to be the key transcription factor driving the formation of MPPs and CMPs (reviewed in Friedman 2007, Fiedler and Brunner 2012). SPI1, in turn, activates expression of CEBPA, an indispensable transcription factor for granulopoiesis especially important in the transition from CMP to GMP (inferred from mouse homologs in Wilson et al. 2010, Guo et al. 2012, Guo et al. 2014, Cooper et al. 2015). CEBPA, in turn, activates the expression of several transcription factors and receptors characteristic of granulocytes, including CEBPA (autoregulation), CEBPE (Loke et al. 2018, and inferred from mouse homologs in Wang and Friedman 2002, Friedman et al. 2003), GFI1 (inferred from mouse homologs in Lidonnici et al. 2010), KLF5 (Federzoni et al. 2014), IL6R (inferred from mouse homologs in Zhang et al. 1998), and CSF3R (Smith et al. 1996). Importantly, CEBPA dimers repress transcription of MYC (c-Myc) (Johansen et al. 2001, and inferred from mouse homologs in Slomiany et al. 2000, Porse et al. 2001). CEBPA binds CDK2 and CDK4 (Wang et al. 2001) which inhibits their kinase activity by disrupting their association with cyclins thereby limiting proliferation and favoring differentiation of granulocyte progenitors during regular ("steady-state") granulopoiesis (reviewed in Friedman 2015). The transcription factor GFI1 regulates G-CSF signaling and neutrophil development through the Ras activator RasGRP1 (de la Luz Sierra et al. 2010).
Inhibitors of DNA binding (ID) proteins ID1 and ID2 regulate granulopoiesis and eosinophil production such that ID1 induces neutrophil development and inhibits eosinophil differentiation, whereas ID2 induces both eosinophil and neutrophil development (Buitenhuis et al. 2005, Skokowa et al. 2009).
Major infection activates emergency granulopoiesis (reviewed in Manz and Boettcher 2014, Hirai et al. 2015), the production of large numbers of granulocytes in a relatively short period of time. Emergency granulopoiesis is activated by cytokines, CSF2 (GM-CSF) and especially CSF3 (G-CSF, reviewed in Panopoulos and Watowich 2008, Liongue et al. 2009) which bind receptors, CSF2R and CSF3R, respectively, resulting in expression of CEBPB, which interferes with repression of MYC by CEBPA (inferred from mouse homologs in Zhang et al. 2010) and represses MYC less than CEBPA does (Hirai et al. 2006), leading to proliferation of granulocyte progenitors prior to final differentiation.Both, emergency and steady-state granulopoiesis are regulated by direct interaction of CEBPA (steady-state) or CEBPB (emergency) proteins with NAD+-dependent protein deacetylases, SIRT1 and SIRT2 (Skokowa et al. 2009). G-CSF induces the NAD+-generating enzyme, Nicotinamide phosphoribosyltransferase (NAMPT, or PBEF), that in turn activates sirtuins (Skokowa et al. 2009).
GADD45A and GADD45B proteins are essential for stress-induced granulopoiesis and granulocyte chemotaxis by activation of p38 kinase (Gupta et al. 2006, Salerno et al. 2012). SHP2 is required for induction of CEBPA expression and granulopoiesis in response to CSF3 (G-CSF) or other cytokines independent of SHP2-mediated ERK activation (Zhang et al. 2011).
Transcription of neutrophil granule proteins (e.g. ELANE, MPO, AZU1, DEFA4), that play an essential role in bacterial killing are regulated by CEBPE and SPI1 (PU.1) transcription factors (Gombart et al. 2003, Nakajima et al. 2006). RUNX1 and LEF1 also regulate ELANE (ELA2) mRNA expression by binding to its promoter (Li et al. 2003).
Evidence (PubMed): 14636649, 16732331, 19796237, 27558325, 20924107, 19182797, 12515729, 8695841, 20581311, 18400509, 10913181, 19699815, 24584857, 24868087, 29185068, 16531405, 22451420, 15701714, 11672531, 24751955, 11929766, 22307729, 29593731, 25940801, 9743535, 20203268, 20887958, 11684017, 25938608, 16751774, 21725048, 17934488, 25753223, 29431622, 22432088, 11340171